Agk, acylglycerol kinase (Mus musculus)
=======================================

Lipid-related gene in the LIPID MAPS Proteome Database (LMP000424). Gene ID 69923. UniProt Q9ESW4.

Synonyms: 2610037M15Rik; 6720408I04Rik; AI465370; Mulk
Map Location: 6 B1 6
EC Number: 2.7.1.107
Biophysicochemical Properties: Kinetic parameters: KM=45 uM for diacylglycerol {ECO:0000269 PubMed:15252046}; Vmax=159 nmol/min/mg enzyme with dioeoylglycerol as substrate {ECO:0000269 PubMed:15252046};
Catalytic Activity: ATP + 1,2-diacyl-sn-glycerol = ADP + 1,2- diacyl-sn-glycerol 3-phosphate.
Catalytic Activity: ATP + acylglycerol = ADP + acyl-sn-glycerol 3- phosphate.
Cofactor: Name=Mg(2+); Xref=ChEBI:CHEBI:18420; Evidence={ECO:0000250};
Function: Lipid kinase that can phosphorylate both monoacylglycerol and diacylglycerol to form lysophosphatidic acid (LPA) and phosphatidic acid (PA), respectively. Does not phosphorylate sphingosine. Overexpression increases the formation and secretion of LPA, resulting in transactivation of EGFR and activation of the downstream MAPK signaling pathway, leading to increased cell growth. {ECO:0000269 PubMed:15252046}.
Pathway: Lipid metabolism; glycerolipid metabolism.
Similarity: Contains 1 DAGKc domain. {ECO:0000255 PROSITE- ProRule:PRU00783}.
Subcellular Location: Mitochondrion membrane {ECO:0000250}.
Tissue Specificity: Ubiquitously expressed. {ECO:0000269 PubMed:15252046}.
KEGG pathways: Glycerolipid metabolism; Metabolic pathways
GO function: acylglycerol kinase activity (IEA); ATP binding (IEA); ceramide kinase activity (IDA); diacylglycerol kinase activity (IEA); lipid kinase activity (IDA); NAD+ kinase activity (IEA)
GO process: ceramide biosynthetic process (IDA); glycerolipid metabolic process (IEA); lipid phosphorylation (IDA); protein kinase C-activating G-protein coupled receptor signaling pathway (IEA)
GO component: membrane (IDA); mitochondrion (IDA)
Domains: ATP-NAD kinase-like domain; Diacylglycerol kinase, catalytic domain